Automatic matches of the figure's words to Homo sapiens gene names (unchecked): LINGO1, AMIGO3, MAG, RHO

Caption: AMIGO3 and LINGO-1 signaling in neurons.Both AMIGO3 and LINGO-1 are able to form a complex with NgR1 and P75/TROY (Mi et al., 2004; Ahmed et al., 2013). This enables the complex to activate when bound to the myelin derived proteins, Nogo, OMgp and MAG. Myelin derived protein binding permits the activation of RhoA by local RhoGDI. Activated RhoA induces ROCK signaling leading to the activation of cytosolic LIMK and myosin light chain (MLC) on actin filaments. LIMK inhibits cofilin resulting in actin depolymerization (Fujita and Yamashita, 2014). MLC activation also leads to a shortening of the actin filaments. These effects are likely to promote growth cone. A similar pathway could function in oligodendroglia as actin filaments are involved with the cell cycle and production of processes required to initiate contact with neurons (Lourenco and Graos, 2016). Both LINGO-1 and AMIGO3 can bind homophilically (Kuja-Panula et al., 2003; Chen et al., 2006). In the case of LINGO-1, this has been shown to increase RhoA signaling and it is likely that AMIGO3 could mediate a similar response (Jepson et al., 2012). AMIGO3: Amphoterin-induced gene and open reading frame-3; GTP: guanosine-5′-triphosphate; LIMK: LIM-kinase gene; LINGO-1: LRR and immunoglobulin-like domain-containing protein 1; MAG: myelin associated glycoprotein; NgR1: neurite outgrowth inhibitor-66 receptor 1; Nogo: neurite outgrowth inhibitor; OMgp: oligodendrocyte myelin glycoprotein; RhoA: Ras homolog gene family member A; RhoGDI: Rho GDP-dissociation inhibitor; ROCK: coiled-coil containing protein kinase; TROY: tumor necrosis factor receptor family member.
Paper: LINGO-1 and AMIGO3, potential therapeutic targets for neurological and dysmyelinating disorders?. Simon Foale, et al. Neural Regen Res. 2017 Aug;12(8):1247-1251. PMC5607814, Figure 1
Pathway figure: AMIGO3 and LINGO-1 signaling in neurons.Both AMIGO3 and LINGO-1 are able to form a complex with NgR1 and P75/TROY (Mi et al., 2004; Ahmed et al., 2013)
